Fam161a (MGI:MGI:1921123)
GO-CAM causal activity model. Organism: Mus musculus.

Annotated activities:
- Fam161a acts causally upstream of or within cilium organization (occurs in photoreceptor cell) [PMID 24833722]
Other statements:
- Fam161a (located in ciliary basal body (part of photoreceptor cell)) [PMID 24833722]
- Fam161a (located in photoreceptor connecting cilium) [PMID 24833722]